Organism: Homo sapiens

Regulation collected from pathway and interaction resources:
- AR (Androgen receptor) regulates transcription of [this gene product] [HTRIdb; PMID 20610535]
- E2F4 (Transcription factor E2F4) regulates transcription of [this gene product] [HTRIdb; PMID 17531812]
- FOXP3 (Forkhead box protein P3) regulates transcription of [this gene product] [HTRIdb; PMID 20554955]
- HIF1A (Hypoxia-inducible factor 1-alpha) regulates transcription of [this gene product] [HTRIdb; PMID 19828020]
- Binding partners, no direction known: BOP1 [HINT, IntAct; PMID 16043514, 35271311, 37410842]; NOTCH1 [Cui2007, HPRD, NetPath, SPIKE, Wang; PMID 11827460]; PES1 [HINT, IntAct; PMID 16043514, 33961781, 35271311, 37410842, 30021884]

Intercellular roles and location: intracellular
NetPath pathways: Notch

Target: WDR12
Identifier: Q9GZL7
Protein name: Ribosome biogenesis protein WDR12